Atrazine
Oryctolagus cuniculus, Comparative Toxicogenomics Database, MeSH D001280

Atrazine results in increased expression of mRNA:
- CASP3, FAS (PMID 29040958)

Effects on cell and tissue processes:
- Atrazine results in increased negative regulation of humoral immune response, in Serum (PMID 29040958)
- Atrazine results in increased positive regulation of apoptotic process, in Spleen (PMID 29040958)
